Reaction: 2,3-bisphospho-D-glycerate 3-phosphohydrolase
KEGG reaction R09532

[Equation]
2,3-Bisphospho-D-glycerate + H2O <=> 2-Phospho-D-glycerate + Orthophosphate

[Compounds]
H2O (C00001, H2O)
Orthophosphate (C00009, H3PO4)
2-Phospho-D-glycerate (C00631, C3H7O7P)
2,3-Bisphospho-D-glycerate (C01159, C3H8O10P2)

[Substrate-product pairs]
2-Phospho-D-glycerate / 2,3-Bisphospho-D-glycerate (RC00017)

[Pathways]
Glycolysis / Gluconeogenesis (map00010)
Metabolic pathways (map01100)

[Enzymes]
2,3-bisphosphoglycerate 3-phosphatase (EC 3.1.3.80)

[Orthologs]
multiple inositol-polyphosphate phosphatase / 2,3-bisphosphoglycerate 3-phosphatase (MINPP1, K03103): human MINPP1; Arabidopsis AT1G09870

[Cross-references]
RHEA: 27384
